Increased glucose metabolism facilitates endometrial cancer phenotypes
The Role of Hyperglycemia in Endometrial Cancer Pathogenesis. Frances L. Byrne, et al. Cancers (Basel). 2020 May;12(5):1191. PMC7281579, F1

Increased glucose metabolism facilitates endometrial cancer phenotypes. Genetic abnormalities, such as loss of the tumor suppressor, phosphatase and tensin homologue (PTEN), and mutations in phosphatidylinositol 3-kinase (PI3K) family members, are common in EC. Chronic exposure to high blood glucose levels (hyperglycemia) facilitate tumor growth by providing a carbon source for diverse metabolic pathways. Genetic abnormalities common in EC converge on signaling pathways that fuel anabolic growth, particularly the PI3K/Akt/mTOR pathway. This pathway regulates the activity and expression of proteins that control glucose uptake, glycolysis, and de novo lipogenesis. Glucose transporters (GLUTs 1, 3, 6 and 8), enzymes that regulate glycolysis [hexokinase 2 (HK2), pyruvate kinase M2 (PKM2), and lactate dehydrogenase A (LDHA)] and de novo lipogenesis [ATP citrate lyase (ACLY), acetyl CoA carboxylases (ACCs), fatty acid synthase (FASN)] are all elevated in EC. Glucose can also be metabolized via the Pentose Phosphate Pathway (PPP) which facilitates nucleotide biosynthesis, as well as antioxidant defense through the generation of reduced nicotinamide adenine dinucleotide phosphate (NADPH) which is an electron donor for the production of reduced glutathione (GSH). GSH is utilized by glutathione peroxidase (GSH-Px), which is upregulated in EC and promotes antioxidant defense. Monocarboxylate transporter 1 (MCT1) is upregulated in EC and is a proton-coupled symporter that transports lactate inside and outside the cell. Protons transported outside the cell can contribute to a lower extracellular pH. Glucose can also be metabolized through the hexosamine pathway which generates uridine diphosphate N-acetylglucosamine (UDP-GlcNAc). UDP-GlcNAc can be used for the common post-translational modification, O-Linked β-N-acetylglucosamine (O-GlcNAc). The expression of O-GlcNAc transferase (OGT) and Meningioma-Expressed Antigen 5 (MGEA5) are increased in EC, suggesting that protein O-GlcNAcylation reactions may also contribute to EC. Glucose can also bind non-enzymatically with amino groups on proteins to form precursors of advanced glycation end-products (AGEs). Hyperglycemia results in the chronic accumulation of AGEs which when bound to the Receptor for AGE (RAGE) increase inflammatory signaling (by promoting NF-κB activation) and reactive oxygen species (ROS) that can damage cellular proteins, DNA, and lipids. RAGE expression is elevated in EC. EC cells cultured in high glucose conditions have lower phosphorylation of 5’ adenosine monophosphate-activated protein kinase (AMPK), increased expression of epithelial-mesenchymal transition (EMT) markers, estrogen receptor ɑ (ERɑ), vascular endothelial growth factor receptor (VEGFR), signal transducer and activator of transcription 3 (STAT3) and Janus kinases JAK1/2, and decreased expression of forkhead box class O1 (FOXO1). Many of these markers are reversed when EC cells are exposed to supraphysiological concentrations of the anti-diabetic agent, metformin. Mutations in the exonuclease domain of the DNA polymerase POLE confer a favorable prognosis in EC and are linked to higher expression of glycolytic enzymes, including phosphoglucose isomerase (PGI). Glucose can also be metabolized by cells in the tumor microenvironment, including tumor-associated macrophages (TAMs), stromal cells, and bacteria. These cells can also utilize or are affected by lactate produced by EC cells. These other cell types may promote EC initiation and/or progression and resistance to therapy.

Automatic matches of the figure's words to Homo sapiens gene names (unchecked): HK2, PTEN, POLE, OGT, MTOR, LDHA, FASN, ACLY, JAK1, STAT3, FOXO1
